Organism: Homo sapiens

Steps in order:

Step 1: 7-dehydrocholesterol + UV light → pre-vitamin D3
Inputs: 7-dehydrocholesterol + UV light
Outputs: pre-vitamin D3
Takes place in: cytosol
Where:
  7-dehydrocholesterol = cholesta-5,7-dien-3beta-ol
Next: step 2

Step 2: pre-vitamin D3 + heat → vitamin D3
Inputs: heat + pre-vitamin D3
Outputs: vitamin D3
Takes place in: cytosol
Where:
  vitamin D3 = calciol
Next: step 3

Step 3: vitamin D3 + NADPH + oxygen + H+ → calcidiol + NADP+ + H2O
Recombinant human enzyme was expressed in Saccharomyces cerevisiae cells and its activity in the microsomal fraction was determined (PMID 15465040). Recombinant human, or mouse enzymes were expressed in HEK 293 cells and were shown to convert 14C-labeled vitamin_d3 to calcidiol (PMID 12867411).
Inputs: NADPH + O2 + vitamin D3 + H+
Outputs: NADP+ + H2O + calcidiol
Takes place in: cytosol
Catalysed by: vitamin D 25-hydroxylase (EC 1.14.13.159)
Where:
  vitamin D 25-hydroxylase = complex of Vitamin D 25-hydroxylase (CYP2R1), CPR (POR)
References, PMID: 15128933, 15465040, 18511070
Next: step 4

Step 4: calcidiol + NADPH + oxygen + H+ → calcitriol + NADP+ + H2O
Inputs: NADPH + O2 + H+ + calcidiol
Outputs: NADP+ + H2O + calcitriol
Takes place in: cytosol
Catalysed by: 25-hydroxyvitamin D-1 alpha hydroxylase, mitochondrial (CYP27B1) [mitochondrion] (EC 1.14.13.13)

Members (3): CYP27B1, CYP2R1, POR

Name of the pathway: 1,25-dihydroxyvitamin D3 biosynthesis
HumanCyc (Pathway Commons 12) PWY-6076

General Background Vitamin D occurs in two forms, vitamin_d3 (cholecalciferol) produced in animal skin after exposure to UV light and heat, and vitamin_d2 (ergocalciferol) produced in plants, or plant material after exposure to UV light. In its activated form, vitamin_d3 is necessary for optimal absorption and regulation of dietary Ca2+ and phosphate. This nutrient is essential for the prevention of rickets, a bone-softening disease. Reviewed in (PMID 15951480, 16563471, 15585789). There is controversy in the literature as to whether supplemental vitamin_d2 is as effective as vitamin_d3 in maintaining circulating levels of the 25-hydroxyvitamin D metabolite (PMID 18089691, 17023693). The production of vitamin D analogs is also an active area of research (reviewed in (PMID 15544953). About This Pathway vitamin_d3, a secosteroid pro-hormone, is produced in the skin by the action of UV light and heat on cpd-4187 (pro-vitamin D3), a cholesterol biosynthetic intermediate (as shown in the pathway link). The initial product of photolysis is cpd-10570, which is converted by thermal equilibration to the thermodynamically favored 5,6-isomer, vitamin_d3 (PMID 194588). Under normal conditions, vitamin_d3 is transported to the liver via the plasma vitamin D binding protein where it is hydroxylated to calcidiol (25-hydroxy vitamin D3). This compound is transported to the kidney where it is further hydroxylated to the active metabolite calcitriol (1,25-dihydroxyvitamin D3). This metabolite is considered to be a hormone. Its binding to the nuclear vitamin D receptor is followed by a complex series of events that regulate gene expression. It also has non-genomic effects mediated by a membrane receptor and second messengers. Evidence is accumulating that calcitriol has many other functions, including cancer prevention, immune system modulation and endocrine system regulation. Reviewed in (PMID 15951480, 16563471, 15585789, 12520537, 15544953). The identity of the liver enzyme catalyzing the hydroxylation of vitamin D3 at carbon 25 to form calcidiol has not been firmly established, although current evidence suggests that microsomal hs17721-monomer is the most likely candidate for this function (in (PMID 15951480) and in (PMID 15465040)). However, studies in pig suggest that both liver microsomal CYP2D25 and mitochondrial monomer-14308 (EC 1.14.13.15, see pwy-6061) can hydroxylate vitamin D3 to calcidiol (PMID 12670492). The key, rate-limiting enzyme in the pathway appears to be kidney mitochondrial monomer-14354 (P450C1) (EC 1.14.13.13), based on studies in mouse, human and rat. It is negatively regulated by calcitriol at the transcriptional level (reviewed in (PMID 15544953). However, based on pig studies it has been suggested that 1α hydroxylation of calcidiol in kidney can be accomplished by mitochondrial monomer-14308, or a microsomal enzyme, as well as monomer-14354 (reviewed in (PMID 11172626)). Catabolism (inactivation) of excess hormone calcitriol is an important regulatory point. It is catabolized in the kidney by pathways involving species-dependent side chain C24, or C23 hydroxylation. The C24 pathway is initiated by monomer-14357 which catalyzes initial side chain hydroxylation (cplx-7690). In the C24 pathway the final metabolite cpd-10578 is excreted. The C23 pathway produces a side chain lactone end product (in (PMID 17646648)). The expression of both monomer-14354 and monomer-14357 is modulated by calcitriol and a variety of cellular regulatory agents including parathyroid hormone, calcitonin, and Ca2+ and phosphate levels (reviewed in (PMID 12520537, 15544953)). An additional pathway involving a C3 epimerization of the A-ring has been described (PMID 17196157). Although the intermediate metabolites in the C24 and C23 pathways have been determined ( (PMID 2719932) and in (PMID 17646648)) and monomer-14357 has been suggested to catalyze successive oxidations in these pathways, the complete reaction equations and the identity of any other enzymes that may participate in these pathways remain to be determined.
References, PMID: 15951480